pcgf1 (ZFIN:ZDB-GENE-030616-605)
GO-CAM causal activity model. Organism: Danio rerio.

Annotated activities:
- pcgf1 acts causally upstream of or within developmental growth [mutant phenotype: PMID 27442247]